Molecular changes driving the Warburg effect
Metabolic Pathways of the Warburg Effect in Health and Disease: Perspectives of Choice, Chain or Chance. Jorge S. Burns, et al. Int J Mol Sci. 2017 Dec;18(12):2755. PMC5751354, Figure 2

Molecular changes driving the Warburg effect. The shift to aerobic glycolysis in tumor cells reflects multiple oncogenic signaling pathways. Downstream from an active RTK, receptor tyrosine kinase, PI3K, Phosphatidylinositol 3-kinase activates AKT, protein kinase B/Akt strain transforming, stimulating glycolysis by directly regulating glycolytic enzymes. It also activates mechanistic target of rapamycin, mTOR, a protein kinase altering metabolism in various ways, including enhancement of three key transcription factors; the avian Myelocytomatosis viral oncogene proto-oncogene homologue (MYC); Nuclear factor kappa-light-chain-enhancer of activated B cells (NF-κB); and the hypoxia-inducible factor 1 alpha (HIF-1α), to promote a hypoxia-adaptive metabolism. NF-κB subunits bind and activate the HIF-1α gene. HIF-1α increases expression of glucose transporters, GLUT, glycolytic enzymes and pyruvate dehydrogenase kinase, PDK, that blocks pyruvate dehydrogenase complex, PDC driven entry of pyruvate into the tricarboxylic acid, TCA cycle. Transcription factor MYC cooperates with HIF-1α to activate several genes encoding glycolytic proteins, yet also stimulates mitochondrial biogenesis whilst inhibiting mitochondrial respiration, favoring substrates for macromolecular synthesis in dividing cells. Tumor suppressor p53 ordinarily opposes the glycolytic phenotype via Phosphatase and Tensin homolog, PTEN but loss of p53 function (dashed line) is frequent in tumor cells. Octamer binding protein 1 (OCT1) activates transcription of genes that drive glycolysis and suppress oxidative phosphorylation. Change to the pyruvate kinase M2, PKM2 isoform affects glycolysis by slowing the pyruvate kinase reaction, diverting substrates into an alternative biosynthetic and reduced nicotinamide adenine dinucleotide phosphate, (NADPH)-generating pentose phosphate pathway, PPP. Phosphoglycerate mutase, PGAM and α-enolase, ENO1 are commonly upregulated in cancer as is the pyruvate kinase M2 isozyme, PKM2 allowing a high rate of nucleic acid synthesis, especially in tumor cells. Lactate dehydrogenase, LDH enhances production of lactate, a signaling molecule that can stabilize HIF-1α and accumulate in the tumor microenvironment via Monocarboxylate Transporters, MCT, nourishing adjacent aerobic tumor cells that convert lactate to pyruvate for further metabolic processing. Solid black arrows, influenced targets; solid purple arrows, metabolite transition pathways; dotted purple arrows, reduced metabolite transition pathways; thin solid black arrow, coenzyme transition; dotted T-bar, inhibition.

Automatic matches of the figure's words to Homo sapiens gene names (unchecked): PTEN, MTOR, HIF1A, ENO1, PDC
